Pathway figure: Role of miR-182 in response to oxidative stress in the cell fate of human fallopian tube epithelial cells
Paper: Role of miR-182 in response to oxidative stress in the cell fate of human fallopian tube epithelial cells. Yugang Liu, et al. Oncotarget. 2015 Nov 17;6(36):38983-38998. PMC4770751, F7
Automatic matches of the figure's words to Homo sapiens gene names (unchecked): TP53, DDR2, DDR1, CTNNB1

Caption: Sketch diagram illustrated the proposed pathways for ROS-induced miRNA (ROSmiRs) expression and cellular responses in fallopian tube secretory epithelial cells. DDR: DNA damage repair.
